Organisms with evidence: Allium sativum, Allium cepa var. aggregatum, Allium cepa
Source: MetaCyc

Steps:
1. glutathione + a methylated methyl donor => S-methylglutathione + a demethylated methyl donor (EC 2.1.1.-)
   no enzyme is linked to this step in the database
2. S-methylglutathione + H2O => γ-L-glutamyl-(S)-methyl-L-cysteine + glycine (EC 3.4.16.-)
   no enzyme is linked to this step in the database
3. γ-L-glutamyl-(S)-methyl-L-cysteine + H2O => L-glutamate + S-methyl-L-cysteine (EC 3.4.11.7)
   no enzyme is linked to this step in the database
4. S-methyl-L-cysteine + oxygen + H2O => methiin + hydrogen peroxide
   no enzyme is linked to this step in the database
5. methiin => methanesulfenate + 2-aminoprop-2-enoate (EC 4.4.1.4)
   enzyme: methliin lyase [Allium sativum], encoded by ALLASA1 (Q41233); cofactors: pyridoxal 5'-phosphate
   enzyme: methliin lyase [Allium cepa], encoded by ALLASA1 (P31756)
   enzyme: methiin lyase [Allium cepa], encoded by cysteine sulfoxide lyase (Q9M7L9)
6. 2 methanesulfenate => dimethyl thiosulfinate + H2O (spontaneous)
7. 2-aminoprop-2-enoate + H2O => pyruvate + ammonium (spontaneous)

Genes (2): ALLASA1, cysteine sulfoxide lyase

The pathway described above is: methiin metabolism

Identifier: PWY-7614
Pathway class: Sulfur-Containing Secondary Compound Biosynthesis
Linked pathways: glutathione -> glutathione biosynthesis
Expected taxonomic range: Allioideae
Expected taxonomic range: Allioideae
Key reactions: methliin lyase
